NF2: innate immunity interactions
Curated in InnateDB. Organism: Homo sapiens.

- NF2 interacts with CEBPD (physical association; NF2 dna). chromatin immunoprecipitation array, keratinocyte, breast, PMID 21072181
- NF2 interacts with SLC9A3R1 (physical association). pull down, glioblastoma cell line, PMID 15161943
- NF2 interacts with Slc9a3r1 (physical association). anti bait coimmunoprecipitation, fibroblast, embryonic fibroblast cell line, PMID 15161943
- NF2 physically interacts with SLC9A3R1 (physical interaction). gst pull down, PMID 15467753; two hybrid, PMID 9430655; pull down, PMID 9430655
- Phosphorylation of NF2 by PAK1 (phosphorylation; PAK1 as enzyme, NF2 as enzyme target). protein kinase assay, PMID 11719502
- Phosphorylation of NF2 by PAK2 (phosphorylation; PAK2 as enzyme, NF2 as enzyme target). protein kinase assay, PMID 11719502